tRNA-containing-5Me-uridine54 (cpd28574) in ModelSEED biochemistry

formula C10H12N2O12P2R2, charge -2; SMILES *OP(=O)([O-])OC[C@H]1O[C@@H](n2cc(C)c(=O)[nH]c2=O)[C@H](O)[C@@H]1OP(=O)([O-])O*

Synonyms: a 5-methyluracil54 in tRNA; a tRNA containing 5-methyluracil54

MetaCyc tRNA-containing-5Me-uridine54

Formed in:
- S-Adenosyl-L-methionine + tRNA-with-uridine-54 <=> S-Adenosyl-homocysteine + H+ + tRNA-containing-5Me-uridine54 (rxn27392, EC 2.1.1.35)
- S-Adenosyl-L-methionine + 16S-rRNA-uracil1498 <=> S-Adenosyl-homocysteine + H+ + tRNA-containing-5Me-uridine54 (rxn41518, EC 2.1.1.35)
- FADH2 + 16S-rRNA-uracil1498 + METHYLENE-THF-GLU-N <=> FAD + THF-GLU-N + tRNA-containing-5Me-uridine54 (rxn44298, EC 2.1.1.74)
- H+ + 16S-rRNA-uracil1498 + METHYLENE-THF-GLU-N + NADH-P-OR-NOP <=> NAD-P-OR-NOP + THF-GLU-N + tRNA-containing-5Me-uridine54 (rxn60020)
Consumed in:
- H2O + ATP + Thiocarboxyadenylated-ThiS-Proteins + tRNA-containing-5Me-uridine54 <=> PPi + AMP + H+ + Thi-S + 5-Methyl-2-thiouracil54-in-tRNA (rxn44709, EC 2.8.1.15)